(13R)-9,13-Epoxylabd-14-ene
KEGG compound C21720

[Properties]
Formula: C20H34O
Exact mass: 290.2610
Mol weight: 290.48

[Reactions]
Peregrinol diphosphate <=> (13R)-9,13-Epoxylabd-14-ene + Diphosphate (R11856, EC 4.2.3.189)

[Cross-references]
PubChem: 350078297
